An enzyme class
Reactions measured:
- AMP + Dimethylallyl diphosphate <-> Diphosphate + N6-(delta2-Isopentenyl)-adenosine 5'-monophosphate
- ADP + Dimethylallyl diphosphate <-> Diphosphate + N6-(delta2-Isopentenyl)-adenosine 5'-diphosphate
- ATP + Dimethylallyl diphosphate <-> Diphosphate + N6-(delta2-Isopentenyl)-adenosine 5'-triphosphate

EC 2.5.1.27, adenylate dimethylallyltransferase (SABIO-RK enzyme)
Other names: dimethylallyl-diphosphate:AMP dimethylallyltransferase; cytokinin synthase; isopentenyltransferase; 2-isopentenyl-diphosphate:AMP Delta2-isopentenyltransferase; adenylate isopentenyltransferase
Class: Transferases > Transferring alkyl or aryl groups, other than methyl groups > Transferring alkyl or aryl groups, other than methyl groups